Type: protein
Organism: Homo sapiens

Targets:
1. [this protein] is a component of Muscle cell-specific SWI/SNF ARID1A variant (complex). PMID 11073988
2. [this protein] is a component of Muscle cell-specific SWI/SNF ARID1B variant (complex). PMID 11073988
3. [this protein] is a component of Muscle cell-specific SWI/SNF SMARCA4 variant (complex). PMID 11073988

Regulator: DPF3
Identifier: Q92784
Protein name: Zinc finger protein DPF3